Shi-Bi-Lin herbal formula
Homo sapiens, Comparative Toxicogenomics Database, MeSH C503350

Shi-Bi-Lin herbal formula results in decreased secretion of protein:
- IL4, IL6, TNF (PMID 16095146)
